dinJ-yafQ
Escherichia coli K-12 MG1655, RegulonDB 14.5

Location: 245961-246502, reverse strand
Promoter sequences: the transcription start is the capital letter

Genes in order:
1. dinJ (b0226): antitoxin/DNA-binding transcriptional repressor DinJ
2. yafQ (b0225): ribosome-dependent mRNA interferase toxin YafQ

Transcription units:
- dinJ, yafQ, from promoter dinJp (sigma70), start -113 from dinJ, sequence gtatcccggatcgtttctgaacaaacttaataaaccattattataaaattaacatatataTttcagttaattatgtaaaaa; activated by SrsR; repressed by LexA, DinJ-YafQ. Weak evidence, PMID 29967594.
